Pathway: 3-deoxy-D-manno-octulosonate biosynthesis
Organism: Burkholderia cenocepacia (strain HI2424)

Class: Carbohydrate biosynthesis

Sub-pathway: 3-deoxy-D-manno-octulosonate from D-ribulose 5-phosphate
Step 2 of 3: 2-dehydro-3-deoxyphosphooctonate aldolase, gene kdsA (Bcen2424_2108), UniProt A0K8N2, EC 2.5.1.55
  D-arabinose 5-phosphate + phosphoenolpyruvate + H2O = 3-deoxy-alpha-D-manno-2-octulosonate-8-phosphate + phosphate [RHEA:14053]
  Location: Cytoplasm
  Evidence for the pathway: by sequence model
